Category: prenatal alcohol exposure
Organism: Homo sapiens
Source: DisGeNet, disease

Members (5):
- HAND1, HAND2, IGF2, NTRK2, VEGFA